NME1 (Homo sapiens): relations recorded in Comparative Toxicogenomics Database
Gene-to-gene relations here were derived automatically, often by joining two papers through a shared chemical. They need not mean that one gene acts on the other.

NME1 has its expression controlled by FGF2 [PMID 37664457]; NOG [PMID 27188386]; TGFB1 [PMID 20864298]; VEGFA.
NME1 has its state changed by ATOX1 [PMID 14534351, 15359738, 32278528]; ATP7A [PMID 11350187, 14534351, 14985339, 15359738, 15467011, 15923132 and 6 more]; ATP7B [PMID 14534351, 15359738, 16549536, 24368744, 24522273, 32278528]; CA1 [PMID 14534351, 23720494]; CLDN3 [PMID 14534351, 15359738, 23053666]; CLDN4 [PMID 14534351, 15359738, 23053666]; EGF [PMID 1502195, 14534351]; HSPA1B [PMID 14534351, 16513158]; IFNA1 [PMID 14534351, 16005709]; IFNA13 [PMID 14534351, 16005709]; IFNG [PMID 14534351, 19306086]; IL1A [PMID 1502195, 9278552, 14534351]; IL1B [PMID 1502195, 14534351]; IL6 [PMID 14534351, 16513158, 20471814, 21333594]; LEP [PMID 10965932, 14534351]; MCOLN1 [PMID 14534351, 20864526]; MIR182 [PMID 14534351, 22045813]; MIR183 [PMID 14534351, 22045813]; MIR96 [PMID 14534351, 22045813]; MTHFR [PMID 14534351, 15359738, 24583748]; NBDY [PMID 14534351, 23720494]; NGB [PMID 14534351, 19154338]; OGA; PPCDC [PMID 14534351, 23720494]; PSEN1 [PMID 14534351, 21239495].
NME1 has its state changed by SCO1 [PMID 14534351, 15359738, 21563821]; SCO2 [PMID 14534351, 15359738, 21563821, 23345593]; SELENBP1 [PMID 14534351, 15359738, 23720494]; SLC11A2 [PMID 14534351, 19306086]; SLC30A1 [PMID 14534351, 18615482]; SLC30A2 [PMID 14534351, 17065149, 17126599, 17349999, 19494234, 19496757]; SLC30A3 [PMID 14534351, 17349999]; SLC30A5 [PMID 14534351, 17234632]; SLC30A8 [PMID 14534351, 16984975]; SLC31A1 [PMID 14534351, 15359738, 25594011, 32278528]; SLC31A2 [PMID 14534351, 15359738, 24522273]; SLC39A1 [PMID 11301334, 12888280, 14525987, 14534351, 15322118, 17126599 and 1 more]; SLC39A4 [PMID 12801924, 14534351, 14709598, 15322118, 17126599, 17202136]; SLC39A6 [PMID 12839489, 14534351, 17126599, 18272141]; SLC39A8 [PMID 14534351, 18390834]; SMIM1 [PMID 14534351, 15359738, 23720494]; TNF [PMID 7532385, 14534351, 16513158, 19306086]; TRPM7 [PMID 14534351, 30770447]; TRPV5 [PMID 14534351, 23968883]; TRPV6 [PMID 14534351, 21146870].
NME1 is affected by (S)-naringenin [PMID 27838343]; (Z)-3-butylidenephthalide [PMID 23770345]; 1,1,1-Trichloro-2-(o-chlorophenyl)-2-(p-chlorophenyl)ethane [PMID 22609851]; 17beta-estradiol [PMID 14605097, 22609851]; 4,4'-sulfonyldiphenol [PMID 34186270]; Arsenic Trioxide [PMID 12452020, 12478894, 19822495]; Bisphenol B [PMID 34186270]; CD437 [PMID 12958071]; Copper; Delta(9)-tetrahydrocannabinol [PMID 18454173]; FR900359 [PMID 37730182]; L-ascorbic acid [PMID 16443354]; Terfenadine [PMID 19289568]; Zinc deficiency [PMID 12888634]; aflatoxin B1 [PMID 20106945, 22100608, 27153756, 33354967]; all-trans-retinoic acid [PMID 16054129, 16443354, 23724009]; arsenite(3-) [PMID 36534342]; atrazine [PMID 22378314, 25275270]; benzo[a]pyrene [PMID 20097212, 20106945, 21632981, 27901495, 32234424]; bisphenol A [PMID 27156127, 29275510, 35999755, 37567409]; bisphenol F [PMID 34186270]; butan-1-ol [PMID 29432896]; cadmium atom [PMID 35301059]; cadmium dichloride [PMID 24419708]; calycosin [PMID 24455688].
NME1 is affected by cisplatin [PMID 20540955, 21924258, 27392435]; cobalt dichloride [PMID 19376846, 24386269]; curcumin [PMID 17198877]; cyclosporin A [PMID 20106945]; dibenzo[a,l]pyrene [PMID 18495319]; diethylstilbestrol [PMID 15766595]; dioxygen [PMID 19579223, 26516004]; dorsomorphin [PMID 27188386]; doxorubicin [PMID 29803840]; enzyme inhibitor [PMID 23301498]; ethanol [PMID 20621659]; fulvestrant [PMID 19016759]; graphite [PMID 22157353]; hydralazine [PMID 17183730]; hydrogen peroxide [PMID 18951874]; indometacin [PMID 12192599, 36868495]; ivermectin [PMID 32959892]; lipopolysaccharide [PMID 35953652]; myricetin [PMID 29698783]; nickel atom [PMID 25583101]; okadaic acid [PMID 19397276]; perfluorooctanoic acid [PMID 36326898]; phenylmercury acetate [PMID 26272509, 27188386]; pyrimidifen [PMID 33512557]; quercetin [PMID 20596804].
NME1 is affected by rigosertib [PMID 22351695]; rotenone [PMID 33512557]; sirolimus [PMID 19016759]; sodium arsenite [PMID 12016162, 21925251, 34032870]; sulforaphane; trichostatin A [PMID 24935251, 26272509, 27188386]; triphenyltin analog [PMID 31634547]; tunicamycin [PMID 22378314]; urethane [PMID 28818685]; valproic acid [PMID 17183730, 17292431, 23179753, 24383497, 24935251, 25192806 and 4 more]; vorinostat [PMID 27188386]; zearalenone [PMID 28965971].
NME1 is in a complex with ESR1.